RHEA:52328: reduced [flavodoxin] + L-arginine + O2 = N(omega)-hydroxy-L-arginine + oxidized [flavodoxin] + H2O + H(+)

Left side:
- reduced [flavodoxin]: GENERIC:10622; reactive part FMNH2 (CHEBI:57618)
- L-arginine [L-argininium(1+)]: CHEBI:32682; formula C6H15N4O2, charge 1; SMILES NC(=[NH2+])NCCC[C@H]([NH3+])C(=O)[O-]
- O2 [dioxygen]: CHEBI:15379; formula O2, charge 0; SMILES O=O
Right side:
- N(omega)-hydroxy-L-arginine [N5-[(hydroxyamino)(imino)methyl]-L-ornithinium(1+)]: CHEBI:60107; formula C6H15N4O3, charge 1; SMILES [NH2+]=C(NO)NCCC[C@H]([NH3+])C(=O)[O-]
- oxidized [flavodoxin]: GENERIC:10623; reactive part FMN (CHEBI:58210)
- H2O [water]: CHEBI:15377; formula H2O, charge 0; SMILES O
- H(+) [hydron]: CHEBI:15378; formula H, charge 1; SMILES [H+]
Reaction SMILES (left to right): CC1=C(C)C=C2C(=C1)NC1=C(NC(=O)NC1=O)N2C[C@H](O)[C@H](O)[C@H](O)COP(=O)([O-])[O-].NC(=[NH2+])NCCC[C@H]([NH3+])C(=O)[O-].O=O>>[NH2+]=C(NO)NCCC[C@H]([NH3+])C(=O)[O-].CC1=C(C)C=C2C(=C1)/N=C1/C(=O)[N-]C(=O)N=C1N2C[C@H](O)[C@H](O)[C@H](O)COP(=O)([O-])[O-].[H]O[H].[H+]
Status: approved, chemically balanced.
Cross-references: MetaCyc RXN-13566; KEGG R11712
Comment: RHEA:52328 part of RHEA:52324

Literature: PMID:19805284, PMID:18316370, PMID:12220171, PMID:17127770, PMID:11856757, PMID:25194416
